N-acetyl-D-galactosamine degradation

Organisms with evidence: Shewanella sp. ANA-3, Escherichia coli O157:H7, Escherichia coli str. K-12 substr. MG1655, Staphylococcus aureus
Source: MetaCyc
The source copy stores no step order; order and directions below are inferred from shared metabolites.

Reaction steps:
1. N-acetyl-D-galactosamine + ATP => N-acetyl-D-galactosamine 6-phosphate + ADP + H+ (EC 2.7.1.-; RXN-13547)
   enzyme: N-acetylgalactosamine kinase [Shewanella sp. ANA-3], encoded by agaK (Shewana3_2698)
2. H2O + N-acetyl-D-galactosamine 6-phosphate => D-galactosamine 6-phosphate + acetate (EC 3.5.1.25; 3.5.1.80-RXN)
   enzyme: N-acetylgalactosamine-6-phosphate deacetylase [Shewanella sp. ANA-3], encoded by agaAII (Shewana3_2697)
   enzyme: N-acetylglucosamine-6-phosphate deacetylase [Escherichia coli], encoded by agaA (Z4489)
3. D-galactosamine 6-phosphate + H2O => D-tagatofuranose 6-phosphate + ammonium (EC 3.5.99.-; RXN-13548)
   enzyme: D-galactosamine-6-phosphate deaminase/isomerase [Shewanella sp. ANA-3], encoded by agaS (Shewana3_2699)
   enzyme: D-galactosamine-6-phosphate deaminase/isomerase [Escherichia coli], encoded by agaS (ECs4016)
4. D-tagatofuranose 6-phosphate + ATP => H+ + D-tagatofuranose 1,6-bisphosphate + ADP (EC 2.7.1.144; TAGAKIN-RXN)
   enzyme: tagatose-6-phosphate kinase [Escherichia coli], encoded by pfkB (b1723); located in cytosol
   enzyme: 6-phosphotagatose kinase [Escherichia coli], encoded by pfkA (Z5460)
   enzyme: D-tagatose-6-phosphate kinase [Staphylococcus aureus], encoded by lacC (MW2119); cofactors: Mg2+; activated by K+, ammonium, Rb+, Cs+; inhibited by Na+, Li+
5. D-tagatofuranose 1,6-bisphosphate => glycerone phosphate + D-glyceraldehyde 3-phosphate (EC 4.1.2.40; TAGAALDOL-RXN)
   enzyme: tagatose-1,6-bisphosphate aldolase [Escherichia coli], encoded by gatY (b2096) + gatZ (b2095); located in cytosol
   enzyme: tagatose-1,6-bisphosphate aldolase [Escherichia coli], encoded by kbaY (b3137) + kbaZ (b3132); cofactors: Zn2+; located in cytosol
   enzyme: D-tagatose-1,6-diphosphate aldolase [Staphylococcus aureus], encoded by lacD (SA1994); inhibited by sodium tetrahydridoborate
   enzyme: D-tagatose-1,6-bisphosphate aldolase [Escherichia coli], encoded by kbaZ (Z4484) + kbaY (Z4491)

Genes (12): agaK, agaAII, agaA, agaS, pfkB, pfkA, lacC, gatY, gatZ, kbaY, kbaZ, lacD

Identifier: PWY-7077
Pathway class: Sugar Degradation
Expected taxonomic range: Pseudomonadota
Key reactions: N-acetylgalactosamine kinase
